Organism: Homo sapiens
Source: CollecTRI2
Regulator class: transcription cofactor
Content: signed links from curated resources and from text mining of abstracts (ExTRI2); counts in brackets are statements of an increase or a decrease

Activated targets (23):
- ISL1 (ISL LIM homeobox 1): ExTRI2; PMID 19913004
- SOD2 (superoxide dismutase 2): ExTRI2; PMID 19020036
- FGF10 (fibroblast growth factor 10): ExTRI2; PMID 19913004
- DCTN6 (dynactin subunit 6): ExTRI2; PMID 19997957
- CDKN1A (cyclin dependent kinase inhibitor 1A): ExTRI2 (2 up, 0 down); PMID 16580634
- PPARGC1A (PPARG coactivator 1 alpha): ExTRI2; PMID 19020036
- MSX1 (msh homeobox 1): ExTRI2; PMID 19913004
- DLX5 (distal-less homeobox 5): ExTRI2; PMID 19913004
- PIK3R1 (phosphoinositide-3-kinase regulatory subunit 1): ExTRI2; PMID 31737204
- MTOR (mechanistic target of rapamycin kinase): ExTRI2; PMID 31737204
- AKT1 (AKT serine/threonine kinase 1): ExTRI2; PMID 31737204
- STAT3 (signal transducer and activator of transcription 3): ExTRI2 (3 up, 1 down); PMID 15677447, 33411315
- BIRC2 (baculoviral IAP repeat containing 2): ExTRI2; PMID 17524392
- SLK (STE20 like kinase): ExTRI2; PMID 25882817
- NEUROG2 (neurogenin 2): ExTRI2; PMID 21652654
- BMP4 (bone morphogenetic protein 4): ExTRI2; PMID 19913004
- CUL3 (cullin 3): ExTRI2; PMID 19648968
- CCND1 (cyclin D1): ExTRI2 (2 up, 0 down); PMID 23291272, 19648968
- HIF1A (hypoxia inducible factor 1 subunit alpha): ExTRI2; PMID 36222945
- RETN (resistin): ExTRI2; PMID 32030835
- PPARG (peroxisome proliferator activated receptor gamma): ExTRI2; PMID 23892074
- GATA3 (GATA binding protein 3): ExTRI2; PMID 19913004
- RYR2 (ryanodine receptor 2): ExTRI2; PMID 22442089

Repressed targets (9):
- PTPN1 (protein tyrosine phosphatase non-receptor type 1): ExTRI2 (0 up, 8 down); PMID 23904601, 32094367, 32610340, 25754825
- FGFR2 (fibroblast growth factor receptor 2): ExTRI2; PMID 25079073
- BRCA1 (BRCA1 DNA repair associated): ExTRI2, TRRUST (0 up, 3 down); PMID 11751867, 12925972
- DLG4 (discs large MAGUK scaffold protein 4): TRRUST; PMID 18424056
- ALK (ALK receptor tyrosine kinase): ExTRI2; PMID 21976498
- BMP7 (bone morphogenetic protein 7): ExTRI2, TRRUST (1 up, 2 down); PMID 17452977
- ESR1 (estrogen receptor 1): ExTRI2, TRRUST (0 up, 3 down); PMID 16288053
- NHLH1 (nescient helix-loop-helix 1): ExTRI2; PMID 12878195
- LMX1A (LIM homeobox transcription factor 1 alpha): ExTRI2; PMID 29769265

Targets with no sign in the literature, given a positive sign by the database's default rules (13):
- SOX9 (SRY-box transcription factor 9): ExTRI2; PMID 23874228
- SERPINE1 (serpin family E member 1): ExTRI2; PMID 16331278
- BCL2 (BCL2 apoptosis regulator): ExTRI2; PMID 29736306
- COL9A3 (collagen type IX alpha 3 chain): ExTRI2; PMID 23874228
- PDLIM5 (PDZ and LIM domain 5): ExTRI2; PMID 12397097
- MTA1 (metastasis associated 1): TRRUST; PMID 16288053
- NR5A1 (nuclear receptor subfamily 5 group A member 1): ExTRI2; PMID 23874228
- CACNA1H (calcium voltage-gated channel subunit alpha1 H): ExTRI2; PMID 24381275
- OPRK1 (opioid receptor kappa 1): ExTRI2; PMID 32144357
- SF1 (splicing factor 1): ExTRI2; PMID 23874228
- CITED2 (Cbp/p300 interacting transactivator with ED-rich tail 2): ExTRI2; PMID 20549734
- CACNA1E (calcium voltage-gated channel subunit alpha1 E): ExTRI2; PMID 24381275
- FGF9 (fibroblast growth factor 9): ExTRI2; PMID 23874228

Regulator: LMO4 (LIM domain only 4)
